Pathway figure: Regulatory model for intersecting XynR and XylR regulons
Paper: Xylanolytic metabolism is regulated by coordination of transcription factors XynR and XylR in extremely thermophilic Caldicellulosiruptorales. Mohamad J. H. Manesh, et al. Appl Environ Microbiol. 2025 Jul;91(7). PMC12285236, F5

Caption: Regulatory model for intersecting XynR and XylR regulons. Transport of linear xylan is performed by XynUVW, catabolism of xylooligosaccharides (XOS) is performed by Xyl3A, and then free xylose is converted to xylulose-5-phosphate by the xylose isomerase-xylulose pathway. XylR represses the expression of xynUVW and xylA, while XynR controls xyl3A and XylB. The interconnected regulation on the four-step transport and conversion of XOS highlight the importance of these two transcription factors for xylan metabolism
